Papaverine
Rattus norvegicus, Comparative Toxicogenomics Database, MeSH D010208

Papaverine results in increased expression of mRNA:
- Bdnf, Creb1, Ntrk2 (PMID 8601816)

Papaverine results in decreased expression of protein:
- Cldn5, Ocln (PMID 20728510)

Interactions in context:
- Papaverine inhibits the reaction [Isoproterenol affects the localization of LIPE protein] (PMID 10894095)
- Papaverine inhibits the reaction [Isoproterenol results in increased activity of LIPE protein] (PMID 10894095)
- Papaverine inhibits the reaction [SLC22A3 protein results in increased uptake of 1-Methyl-4-phenylpyridinium] (PMID 12411423)
- Papaverine inhibits the reaction [SLC22A3 protein results in increased uptake of Tetraethylammonium] (PMID 9830022)

Effects on cell and tissue processes:
- Papaverine results in increased apoptotic process, in Muscle, Smooth, Vascular, Myocytes, Smooth Muscle, Cells, Cultured (PMID 12269394)
- Papaverine results in decreased cellular respiration, in Liver, Mitochondria (PMID 6713004)
- Papaverine results in increased glycogen catabolic process, in Hepatocytes (PMID 14577594)
- Papaverine inhibits the reaction [Cyclic GMP results in increased lipid catabolic process], in Epididymis, Adipose Tissue, Adipocytes, Cells, Cultured (PMID 10894095)
- Papaverine inhibits the reaction [Isoproterenol results in increased lipid catabolic process], in Epididymis, Adipose Tissue, Adipocytes, Cells, Cultured (PMID 10894095)
- Papaverine results in decreased regulation of mitochondrial membrane potential, in Liver, Mitochondria (PMID 6713004)
- Papaverine results in decreased vasoconstriction, in Carotid Arteries (PMID 6876748)
